Aldh3b3 (MGI:MGI:1920708)
Organism: Mus musculus
Type: Gene Ontology causal activity model

Annotated activities:
- Aldh3b3 has aldehyde dehydrogenase (NAD+) activity [PMID 25286108]
- Aldh3b3 acts causally upstream of or within aldehyde metabolic process [PMID 25286108]
Other statements:
- Aldh3b3 (located in cytoplasm) [PMID 25286108]
- Aldh3b3 (located in plasma membrane) [PMID 25286108]